Ozone (part 31 of 46)
Homo sapiens, Comparative Toxicogenomics Database, MeSH D010126

- [Volatile Organic Compounds co-treated with Ozone] results in increased expression of RBFOX2 mRNA (PMID 32699268)
- [Air Pollutants results in increased abundance of Ozone] which affects the expression of RBKS mRNA (PMID 35430440)
- [Acrolein co-treated with methacrylaldehyde co-treated with Ozone] results in decreased expression of RBM10 mRNA (PMID 32845096)
- [Air Pollutants results in increased abundance of Ozone] which affects the expression of RBM10 mRNA (PMID 35430440)
- [Air Pollutants results in increased abundance of Ozone] which affects the expression of RBM12 mRNA (PMID 35430440)
- [Acrolein co-treated with methacrylaldehyde co-treated with alpha-pinene co-treated with Ozone] results in increased expression of RBM14 mRNA (PMID 32699268)
- [Acrolein co-treated with methacrylaldehyde co-treated with Ozone] results in increased expression of RBM14 mRNA (PMID 32845096)
- [Air Pollutants results in increased abundance of [Acrolein co-treated with methacrylaldehyde co-treated with alpha-pinene co-treated with Ozone]] which results in increased expression of RBM14 mRNA (PMID 32699268)
- [Volatile Organic Compounds co-treated with Ozone] results in increased expression of RBM14 mRNA (PMID 32699268)
- [Acrolein co-treated with methacrylaldehyde co-treated with alpha-pinene co-treated with Ozone] results in increased oxidation of RBM15 mRNA (PMID 32699268)
- [Air Pollutants results in increased abundance of [Acrolein co-treated with methacrylaldehyde co-treated with alpha-pinene co-treated with Ozone]] which results in increased oxidation of RBM15 mRNA (PMID 32699268)
- [Volatile Organic Compounds co-treated with Ozone] results in increased oxidation of RBM15 mRNA (PMID 32699268)
- [Air Pollutants results in increased abundance of Ozone] which affects the expression of RBM18 mRNA (PMID 35430440)
- [Air Pollutants results in increased abundance of Ozone] which affects the expression of RBM19 mRNA (PMID 35430440)
- [Acrolein co-treated with methacrylaldehyde co-treated with alpha-pinene co-treated with Ozone] results in increased oxidation of RBM22 mRNA (PMID 32699268)
- [Air Pollutants results in increased abundance of [Acrolein co-treated with methacrylaldehyde co-treated with alpha-pinene co-treated with Ozone]] which results in increased oxidation of RBM22 mRNA (PMID 32699268)
- [Volatile Organic Compounds co-treated with Ozone] results in increased oxidation of RBM22 mRNA (PMID 32699268)
- [Air Pollutants results in increased abundance of Ozone] which affects the expression of RBM33 mRNA (PMID 35430440)
- [Acrolein co-treated with methacrylaldehyde co-treated with alpha-pinene co-treated with Ozone] results in increased oxidation of RBM39 mRNA (PMID 32699268)
- [Air Pollutants results in increased abundance of [Acrolein co-treated with methacrylaldehyde co-treated with alpha-pinene co-treated with Ozone]] which results in increased oxidation of RBM39 mRNA (PMID 32699268)
- [Volatile Organic Compounds co-treated with Ozone] results in increased oxidation of RBM39 mRNA (PMID 32699268)
- [Acrolein co-treated with methacrylaldehyde co-treated with alpha-pinene co-treated with Ozone] results in increased oxidation of RBM42 mRNA (PMID 32699268)
- [Air Pollutants results in increased abundance of [Acrolein co-treated with methacrylaldehyde co-treated with alpha-pinene co-treated with Ozone]] which results in increased oxidation of RBM42 mRNA (PMID 32699268)
- [Volatile Organic Compounds co-treated with Ozone] results in increased oxidation of RBM42 mRNA (PMID 32699268)
- [Air Pollutants results in increased abundance of Ozone] which affects the expression of RBM45 mRNA (PMID 35430440)
- [Acrolein co-treated with methacrylaldehyde co-treated with alpha-pinene co-treated with Ozone] results in increased oxidation of RBM47 mRNA (PMID 32699268)
- [Air Pollutants results in increased abundance of [Acrolein co-treated with methacrylaldehyde co-treated with alpha-pinene co-treated with Ozone]] which results in increased oxidation of RBM47 mRNA (PMID 32699268)
- [Air Pollutants results in increased abundance of Ozone] which affects the expression of RBM47 mRNA (PMID 35430440)
- [Volatile Organic Compounds co-treated with Ozone] results in increased oxidation of RBM47 mRNA (PMID 32699268)
- [Air Pollutants results in increased abundance of Ozone] which affects the expression of RBM48 mRNA (PMID 35430440)
- [Acrolein co-treated with methacrylaldehyde co-treated with Ozone] results in increased oxidation of RBMX mRNA (PMID 32845096)
- [Air Pollutants results in increased abundance of Ozone] which affects the expression of RBX1 mRNA (PMID 35430440)
- [Acrolein co-treated with methacrylaldehyde co-treated with alpha-pinene co-treated with Ozone] results in increased oxidation of RCC1 mRNA (PMID 32699268)
- [Air Pollutants results in increased abundance of [Acrolein co-treated with methacrylaldehyde co-treated with alpha-pinene co-treated with Ozone]] which results in increased oxidation of RCC1 mRNA (PMID 32699268)
- [Volatile Organic Compounds co-treated with Ozone] results in increased oxidation of RCC1 mRNA (PMID 32699268)
- [Air Pollutants results in increased abundance of Ozone] which affects the expression of RCC1L mRNA (PMID 35430440)
- [Air Pollutants results in increased abundance of Ozone] which affects the expression of RCN3 mRNA (PMID 35430440)
- [Acrolein co-treated with methacrylaldehyde co-treated with alpha-pinene co-treated with Ozone] results in increased oxidation of RCOR3 mRNA (PMID 32699268)
- [Air Pollutants results in increased abundance of [Acrolein co-treated with methacrylaldehyde co-treated with alpha-pinene co-treated with Ozone]] which results in increased oxidation of RCOR3 mRNA (PMID 32699268)
- [Volatile Organic Compounds co-treated with Ozone] results in increased oxidation of RCOR3 mRNA (PMID 32699268)
- [Air Pollutants results in increased abundance of Ozone] which affects the expression of RDH11 mRNA (PMID 35430440)
- [Acrolein co-treated with methacrylaldehyde co-treated with alpha-pinene co-treated with Ozone] results in increased expression of and results in increased oxidation of RDX mRNA (PMID 32699268)
- [Acrolein co-treated with methacrylaldehyde co-treated with Ozone] results in increased expression of RDX mRNA (PMID 32845096)
- [Air Pollutants results in increased abundance of [Acrolein co-treated with methacrylaldehyde co-treated with alpha-pinene co-treated with Ozone]] which results in increased expression of and results in increased oxidation of RDX mRNA (PMID 32699268)
- [Volatile Organic Compounds co-treated with Ozone] results in increased expression of and results in increased oxidation of RDX mRNA (PMID 32699268)
- [Air Pollutants results in increased abundance of Ozone] which affects the expression of REC8 mRNA (PMID 35430440)
- [Acrolein co-treated with methacrylaldehyde co-treated with alpha-pinene co-treated with Ozone] results in increased oxidation of REEP2 mRNA (PMID 32699268)
- [Air Pollutants results in increased abundance of [Acrolein co-treated with methacrylaldehyde co-treated with alpha-pinene co-treated with Ozone]] which results in increased oxidation of REEP2 mRNA (PMID 32699268)
- [Volatile Organic Compounds co-treated with Ozone] results in increased oxidation of REEP2 mRNA (PMID 32699268)
- [Air Pollutants results in increased abundance of Ozone] which affects the expression of REEP5 mRNA (PMID 35430440)
- [Oxygen co-treated with Ozone co-treated with Cannabidiol] results in decreased expression of REL mRNA (PMID 32992648)
- [Oxygen co-treated with Ozone] results in decreased expression of REL mRNA (PMID 32992648)
- [Ascorbic Acid co-treated with alpha-Tocopherol co-treated with ferulic acid] inhibits the reaction [[Ozone co-treated with Oxygen] results in increased localization of RELA protein] (PMID 26270818)
- [Ozone co-treated with Oxygen] results in increased localization of RELA protein (PMID 26270818)
- Ozone inhibits the reaction [Hydrogen Peroxide results in increased expression of RELA mRNA] (PMID 27842206)
- Ozone promotes the reaction [Lipopolysaccharides results in increased localization of RELA protein] (PMID 23665308)
- [Aripiprazole co-treated with Ozone] results in increased expression of RELB mRNA (PMID 31476115)
- [Oxygen co-treated with Ozone co-treated with Cannabidiol] results in decreased expression of RELB mRNA (PMID 32992648)
- [Oxygen co-treated with Ozone] inhibits the reaction [Cannabidiol results in increased expression of RELB mRNA] (PMID 32992648)
- [Oxygen co-treated with Ozone] results in decreased expression of RELB mRNA (PMID 32992648)
- [Air Pollutants results in increased abundance of Ozone] which affects the expression of RELT mRNA (PMID 35430440)
- [Air Pollutants results in increased abundance of Ozone] which affects the expression of REM2 mRNA (PMID 35430440)
- [Air Pollutants results in increased abundance of Ozone] which affects the expression of RENBP mRNA (PMID 35430440)
- [Acrolein co-treated with methacrylaldehyde co-treated with alpha-pinene co-treated with Ozone] results in decreased expression of REPIN1 mRNA (PMID 32699268)
- [Air Pollutants results in increased abundance of [Acrolein co-treated with methacrylaldehyde co-treated with alpha-pinene co-treated with Ozone]] which results in decreased expression of REPIN1 mRNA (PMID 32699268)
- [Volatile Organic Compounds co-treated with Ozone] results in decreased expression of REPIN1 mRNA (PMID 32699268)
- [Air Pollutants results in increased abundance of Ozone] which affects the expression of REPS1 mRNA (PMID 35430440)
- [Air Pollutants results in increased abundance of Ozone] which affects the expression of RER1 mRNA (PMID 35430440)
- [Acrolein co-treated with methacrylaldehyde co-treated with alpha-pinene co-treated with Ozone] results in increased expression of RERE mRNA (PMID 32699268)
- [Acrolein co-treated with methacrylaldehyde co-treated with Ozone] results in increased expression of RERE mRNA (PMID 32845096)
- [Air Pollutants results in increased abundance of [Acrolein co-treated with methacrylaldehyde co-treated with alpha-pinene co-treated with Ozone]] which results in increased expression of RERE mRNA (PMID 32699268)
- [Air Pollutants results in increased abundance of Ozone] which affects the expression of RERE mRNA (PMID 35430440)
- [Volatile Organic Compounds co-treated with Ozone] results in increased expression of RERE mRNA (PMID 32699268)
- [Air Pollutants results in increased abundance of Ozone] which affects the expression of REST mRNA (PMID 35430440)
- [Acrolein co-treated with methacrylaldehyde co-treated with alpha-pinene co-treated with Ozone] results in increased oxidation of RETSAT mRNA (PMID 32699268)
- [Air Pollutants results in increased abundance of [Acrolein co-treated with methacrylaldehyde co-treated with alpha-pinene co-treated with Ozone]] which results in increased oxidation of RETSAT mRNA (PMID 32699268)
- [Volatile Organic Compounds co-treated with Ozone] results in increased oxidation of RETSAT mRNA (PMID 32699268)
- [Air Pollutants results in increased abundance of Ozone] which affects the expression of REXO1 mRNA (PMID 35430440)
- [Acrolein co-treated with methacrylaldehyde co-treated with alpha-pinene co-treated with Ozone] results in increased expression of REXO2 mRNA (PMID 32699268)
- [Air Pollutants results in increased abundance of [Acrolein co-treated with methacrylaldehyde co-treated with alpha-pinene co-treated with Ozone]] which results in increased expression of REXO2 mRNA (PMID 32699268)
- [Volatile Organic Compounds co-treated with Ozone] results in increased expression of REXO2 mRNA (PMID 32699268)
- [Acrolein co-treated with methacrylaldehyde co-treated with alpha-pinene co-treated with Ozone] results in increased oxidation of REXO4 mRNA (PMID 32699268)
- [Air Pollutants results in increased abundance of [Acrolein co-treated with methacrylaldehyde co-treated with alpha-pinene co-treated with Ozone]] which results in increased oxidation of REXO4 mRNA (PMID 32699268)
- [Volatile Organic Compounds co-treated with Ozone] results in increased oxidation of REXO4 mRNA (PMID 32699268)
- [Acrolein co-treated with methacrylaldehyde co-treated with alpha-pinene co-treated with Ozone] results in increased expression of REXO5 mRNA (PMID 32699268)
- [Air Pollutants results in increased abundance of [Acrolein co-treated with methacrylaldehyde co-treated with alpha-pinene co-treated with Ozone]] which results in increased expression of REXO5 mRNA (PMID 32699268)
- [Volatile Organic Compounds co-treated with Ozone] results in increased expression of REXO5 mRNA (PMID 32699268)
- [Air Pollutants results in increased abundance of Ozone] which affects the expression of RFC1 mRNA (PMID 35430440)
- [Acrolein co-treated with methacrylaldehyde co-treated with Ozone] results in increased expression of RFNG mRNA (PMID 32845096)
- [Air Pollutants results in increased abundance of Ozone] which affects the expression of RFNG mRNA (PMID 35430440)
- [Air Pollutants results in increased abundance of Ozone] which affects the expression of RFX1 mRNA (PMID 35430440)
- [Air Pollutants results in increased abundance of Ozone] which affects the expression of RGL2 mRNA (PMID 35430440)
- [Air Pollutants results in increased abundance of Ozone] which affects the expression of RGL3 mRNA (PMID 35430440)
- [Acrolein co-treated with methacrylaldehyde co-treated with alpha-pinene co-treated with Ozone] results in increased expression of RGS12 mRNA (PMID 32699268)
- [Acrolein co-treated with methacrylaldehyde co-treated with Ozone] results in increased expression of RGS12 mRNA (PMID 32845096)
- [Air Pollutants results in increased abundance of [Acrolein co-treated with methacrylaldehyde co-treated with alpha-pinene co-treated with Ozone]] which results in increased expression of RGS12 mRNA (PMID 32699268)
- [Volatile Organic Compounds co-treated with Ozone] results in increased expression of RGS12 mRNA (PMID 32699268)
- [Air Pollutants results in increased abundance of Ozone] which affects the expression of RGS14 mRNA (PMID 35430440)
- [Acrolein co-treated with methacrylaldehyde co-treated with alpha-pinene co-treated with Ozone] results in increased oxidation of RHBDD2 mRNA (PMID 32699268)
- [Air Pollutants results in increased abundance of [Acrolein co-treated with methacrylaldehyde co-treated with alpha-pinene co-treated with Ozone]] which results in increased oxidation of RHBDD2 mRNA (PMID 32699268)
- [Volatile Organic Compounds co-treated with Ozone] results in increased oxidation of RHBDD2 mRNA (PMID 32699268)
- [Air Pollutants results in increased abundance of Ozone] which affects the expression of RHBDL1 mRNA (PMID 35430440)
- Cannabidiol promotes the reaction [[Oxygen co-treated with Ozone] results in decreased expression of RHOA mRNA] (PMID 32992648)
- [Oxygen co-treated with Ozone] promotes the reaction [Cannabidiol results in decreased expression of RHOA mRNA] (PMID 32992648)
- [Oxygen co-treated with Ozone] results in decreased expression of RHOA mRNA (PMID 32992648)
- [Air Pollutants results in increased abundance of Ozone] which affects the expression of RHOB mRNA (PMID 35430440)
- [Acrolein co-treated with methacrylaldehyde co-treated with alpha-pinene co-treated with Ozone] results in increased oxidation of RHOBTB1 mRNA (PMID 32699268)
- [Air Pollutants results in increased abundance of [Acrolein co-treated with methacrylaldehyde co-treated with alpha-pinene co-treated with Ozone]] which results in increased oxidation of RHOBTB1 mRNA (PMID 32699268)
- [Volatile Organic Compounds co-treated with Ozone] results in increased oxidation of RHOBTB1 mRNA (PMID 32699268)
- [Acrolein co-treated with methacrylaldehyde co-treated with alpha-pinene co-treated with Ozone] results in increased oxidation of RHOC mRNA (PMID 32699268)
- [Air Pollutants results in increased abundance of [Acrolein co-treated with methacrylaldehyde co-treated with alpha-pinene co-treated with Ozone]] which results in increased oxidation of RHOC mRNA (PMID 32699268)
- [Volatile Organic Compounds co-treated with Ozone] results in increased oxidation of RHOC mRNA (PMID 32699268)
- [Acrolein co-treated with methacrylaldehyde co-treated with alpha-pinene co-treated with Ozone] results in increased expression of RHOT2 mRNA (PMID 32699268)
- [Air Pollutants results in increased abundance of [Acrolein co-treated with methacrylaldehyde co-treated with alpha-pinene co-treated with Ozone]] which results in increased expression of RHOT2 mRNA (PMID 32699268)
- [Air Pollutants results in increased abundance of Ozone] which affects the expression of RHOT2 mRNA (PMID 35430440)
- [Volatile Organic Compounds co-treated with Ozone] results in increased expression of RHOT2 mRNA (PMID 32699268)
- [Air Pollutants results in increased abundance of Ozone] which affects the expression of RIC8A mRNA (PMID 35430440)
- [Acrolein co-treated with methacrylaldehyde co-treated with alpha-pinene co-treated with Ozone] results in increased oxidation of RIC8B mRNA (PMID 32699268)
- [Air Pollutants results in increased abundance of [Acrolein co-treated with methacrylaldehyde co-treated with alpha-pinene co-treated with Ozone]] which results in increased oxidation of RIC8B mRNA (PMID 32699268)
- [Volatile Organic Compounds co-treated with Ozone] results in increased oxidation of RIC8B mRNA (PMID 32699268)
- [Acrolein co-treated with methacrylaldehyde co-treated with alpha-pinene co-treated with Ozone] results in decreased expression of RIF1 mRNA (PMID 32699268)
- [Acrolein co-treated with methacrylaldehyde co-treated with Ozone] results in increased oxidation of RIF1 mRNA (PMID 32845096)
- [Air Pollutants results in increased abundance of [Acrolein co-treated with methacrylaldehyde co-treated with alpha-pinene co-treated with Ozone]] which results in decreased expression of RIF1 mRNA (PMID 32699268)
- [Volatile Organic Compounds co-treated with Ozone] results in decreased expression of RIF1 mRNA (PMID 32699268)
- [Aripiprazole co-treated with Ozone] results in increased expression of RIGI mRNA (PMID 31476115)
- [Air Pollutants results in increased abundance of Ozone] which affects the expression of RILPL1 mRNA (PMID 35430440)
- [Acrolein co-treated with methacrylaldehyde co-treated with alpha-pinene co-treated with Ozone] results in increased expression of RIMKLB mRNA (PMID 32699268)
- [Air Pollutants results in increased abundance of [Acrolein co-treated with methacrylaldehyde co-treated with alpha-pinene co-treated with Ozone]] which results in increased expression of RIMKLB mRNA (PMID 32699268)
- [Volatile Organic Compounds co-treated with Ozone] results in increased expression of RIMKLB mRNA (PMID 32699268)
- [Air Pollutants results in increased abundance of Ozone] which affects the expression of RINL mRNA (PMID 35430440)
- [Air Pollutants results in increased abundance of Ozone] which affects the expression of RINT1 mRNA (PMID 35430440)
- [Acrolein co-treated with methacrylaldehyde co-treated with alpha-pinene co-treated with Ozone] results in increased oxidation of RIOK1 mRNA (PMID 32699268)
- [Air Pollutants results in increased abundance of [Acrolein co-treated with methacrylaldehyde co-treated with alpha-pinene co-treated with Ozone]] which results in increased oxidation of RIOK1 mRNA (PMID 32699268)
- [Air Pollutants results in increased abundance of Ozone] which affects the expression of RIOK1 mRNA (PMID 35430440)
- [Volatile Organic Compounds co-treated with Ozone] results in increased oxidation of RIOK1 mRNA (PMID 32699268)
- [Acrolein co-treated with methacrylaldehyde co-treated with Ozone] results in decreased expression of RMND5B mRNA (PMID 32845096)
- [Air Pollutants results in increased abundance of Ozone] which affects the expression of RMP24 mRNA (PMID 35430440)
- [Acrolein co-treated with methacrylaldehyde co-treated with alpha-pinene co-treated with Ozone] results in increased expression of RMP64 mRNA (PMID 32699268)
- [Air Pollutants results in increased abundance of [Acrolein co-treated with methacrylaldehyde co-treated with alpha-pinene co-treated with Ozone]] which results in increased expression of RMP64 mRNA (PMID 32699268)
- [Volatile Organic Compounds co-treated with Ozone] results in increased expression of RMP64 mRNA (PMID 32699268)
- [Air Pollutants results in increased abundance of Ozone] which affects the expression of RNASE2 mRNA (PMID 35430440)
- [Acrolein co-treated with methacrylaldehyde co-treated with alpha-pinene co-treated with Ozone] affects the expression of RNASEH2B mRNA (PMID 32699268)
- [Air Pollutants results in increased abundance of [Acrolein co-treated with methacrylaldehyde co-treated with alpha-pinene co-treated with Ozone]] which affects the expression of RNASEH2B mRNA (PMID 32699268)
- [Volatile Organic Compounds co-treated with Ozone] affects the expression of RNASEH2B mRNA (PMID 32699268)
- [Acrolein co-treated with methacrylaldehyde co-treated with alpha-pinene co-treated with Ozone] results in increased expression of RNASEH2C mRNA (PMID 32699268)
- [Air Pollutants results in increased abundance of [Acrolein co-treated with methacrylaldehyde co-treated with alpha-pinene co-treated with Ozone]] which results in increased expression of RNASEH2C mRNA (PMID 32699268)
- [Volatile Organic Compounds co-treated with Ozone] results in increased expression of RNASEH2C mRNA (PMID 32699268)
- [Air Pollutants results in increased abundance of Ozone] which affects the expression of RNASEK mRNA (PMID 35430440)
- [Acrolein co-treated with methacrylaldehyde co-treated with alpha-pinene co-treated with Ozone] results in increased oxidation of RNASEL mRNA (PMID 32699268)
- [Air Pollutants results in increased abundance of [Acrolein co-treated with methacrylaldehyde co-treated with alpha-pinene co-treated with Ozone]] which results in increased oxidation of RNASEL mRNA (PMID 32699268)
- [Volatile Organic Compounds co-treated with Ozone] results in increased oxidation of RNASEL mRNA (PMID 32699268)
- [Acrolein co-treated with methacrylaldehyde co-treated with alpha-pinene co-treated with Ozone] results in increased oxidation of RNF10 mRNA (PMID 32699268)
- [Air Pollutants results in increased abundance of [Acrolein co-treated with methacrylaldehyde co-treated with alpha-pinene co-treated with Ozone]] which results in increased oxidation of RNF10 mRNA (PMID 32699268)
- [Volatile Organic Compounds co-treated with Ozone] results in increased oxidation of RNF10 mRNA (PMID 32699268)
- [Acrolein co-treated with methacrylaldehyde co-treated with alpha-pinene co-treated with Ozone] results in decreased expression of RNF103 mRNA (PMID 32699268)
- [Air Pollutants results in increased abundance of [Acrolein co-treated with methacrylaldehyde co-treated with alpha-pinene co-treated with Ozone]] which results in decreased expression of RNF103 mRNA (PMID 32699268)
- [Air Pollutants results in increased abundance of Ozone] which affects the expression of RNF103 mRNA (PMID 35430440)
- [Volatile Organic Compounds co-treated with Ozone] results in decreased expression of RNF103 mRNA (PMID 32699268)
- [Air Pollutants results in increased abundance of Ozone] which affects the expression of RNF103-CHMP3 mRNA (PMID 35430440)
- [Acrolein co-treated with methacrylaldehyde co-treated with Ozone] results in increased oxidation of RNF11 mRNA (PMID 32845096)
- [Acrolein co-treated with methacrylaldehyde co-treated with alpha-pinene co-treated with Ozone] results in increased oxidation of RNF123 mRNA (PMID 32699268)
- [Air Pollutants results in increased abundance of [Acrolein co-treated with methacrylaldehyde co-treated with alpha-pinene co-treated with Ozone]] which results in increased oxidation of RNF123 mRNA (PMID 32699268)
- [Volatile Organic Compounds co-treated with Ozone] results in increased oxidation of RNF123 mRNA (PMID 32699268)
- [Acrolein co-treated with methacrylaldehyde co-treated with alpha-pinene co-treated with Ozone] results in increased expression of RNF13 mRNA (PMID 32699268)
- [Air Pollutants results in increased abundance of [Acrolein co-treated with methacrylaldehyde co-treated with alpha-pinene co-treated with Ozone]] which results in increased expression of RNF13 mRNA (PMID 32699268)
- [Volatile Organic Compounds co-treated with Ozone] results in increased expression of RNF13 mRNA (PMID 32699268)
- [Air Pollutants results in increased abundance of Ozone] which affects the expression of RNF166 mRNA (PMID 35430440)
- [Acrolein co-treated with methacrylaldehyde co-treated with Ozone] results in decreased expression of RNF167 mRNA (PMID 32845096)
- [Air Pollutants results in increased abundance of Ozone] which affects the expression of RNF214 mRNA (PMID 35430440)
- [Air Pollutants results in increased abundance of Ozone] which affects the expression of RNF24 mRNA (PMID 35430440)
- [Acrolein co-treated with methacrylaldehyde co-treated with alpha-pinene co-treated with Ozone] results in increased oxidation of RNF31 mRNA (PMID 32699268)
- [Air Pollutants results in increased abundance of [Acrolein co-treated with methacrylaldehyde co-treated with alpha-pinene co-treated with Ozone]] which results in increased oxidation of RNF31 mRNA (PMID 32699268)
- [Air Pollutants results in increased abundance of Ozone] which affects the expression of RNF31 mRNA (PMID 35430440)
- [Volatile Organic Compounds co-treated with Ozone] results in increased oxidation of RNF31 mRNA (PMID 32699268)
- [Acrolein co-treated with methacrylaldehyde co-treated with alpha-pinene co-treated with Ozone] results in increased expression of RNF4 mRNA (PMID 32699268)
- [Acrolein co-treated with methacrylaldehyde co-treated with Ozone] results in increased expression of RNF4 mRNA (PMID 32845096)
- [Air Pollutants results in increased abundance of [Acrolein co-treated with methacrylaldehyde co-treated with alpha-pinene co-treated with Ozone]] which results in increased expression of RNF4 mRNA (PMID 32699268)
- [Volatile Organic Compounds co-treated with Ozone] results in increased expression of RNF4 mRNA (PMID 32699268)
- [Air Pollutants results in increased abundance of Ozone] which affects the expression of RNF40 mRNA (PMID 35430440)
- [Air Pollutants results in increased abundance of Ozone] which affects the expression of RNF44 mRNA (PMID 35430440)
- [Air Pollutants results in increased abundance of Ozone] which affects the expression of RNF7 mRNA (PMID 35430440)
- [Air Pollutants results in increased abundance of Ozone] which affects the expression of RNFT1 mRNA (PMID 35430440)
- [Acrolein co-treated with methacrylaldehyde co-treated with alpha-pinene co-treated with Ozone] results in decreased expression of RNMT mRNA (PMID 32699268)
- [Air Pollutants results in increased abundance of [Acrolein co-treated with methacrylaldehyde co-treated with alpha-pinene co-treated with Ozone]] which results in decreased expression of RNMT mRNA (PMID 32699268)
- [Air Pollutants results in increased abundance of Ozone] which affects the expression of RNMT mRNA (PMID 35430440)
- [Volatile Organic Compounds co-treated with Ozone] results in decreased expression of RNMT mRNA (PMID 32699268)
- [Acrolein co-treated with methacrylaldehyde co-treated with alpha-pinene co-treated with Ozone] results in increased oxidation of RNPEP mRNA (PMID 32699268)
- [Air Pollutants results in increased abundance of [Acrolein co-treated with methacrylaldehyde co-treated with alpha-pinene co-treated with Ozone]] which results in increased oxidation of RNPEP mRNA (PMID 32699268)
- [Volatile Organic Compounds co-treated with Ozone] results in increased oxidation of RNPEP mRNA (PMID 32699268)
- [Air Pollutants results in increased abundance of Ozone] which affects the expression of RNPEPL1 mRNA (PMID 35430440)
- [Acrolein co-treated with methacrylaldehyde co-treated with alpha-pinene co-treated with Ozone] results in decreased expression of RO60 mRNA (PMID 32699268)
- [Air Pollutants results in increased abundance of [Acrolein co-treated with methacrylaldehyde co-treated with alpha-pinene co-treated with Ozone]] which results in decreased expression of RO60 mRNA (PMID 32699268)
- [Volatile Organic Compounds co-treated with Ozone] results in decreased expression of RO60 mRNA (PMID 32699268)
- [Air Pollutants results in increased abundance of Ozone] which affects the expression of ROPN1L mRNA (PMID 35430440)
- [Ozone results in increased abundance of Soot metabolite] which results in decreased expression of RORA mRNA (PMID 28410501)
- [Air Pollutants results in increased abundance of Ozone] which affects the expression of RP2 mRNA (PMID 35430440)
- [Air Pollutants results in increased abundance of Ozone] which affects the expression of RPA4 mRNA (PMID 35430440)
- [Acrolein co-treated with methacrylaldehyde co-treated with alpha-pinene co-treated with Ozone] affects the expression of RPAP1 mRNA (PMID 32699268)
- [Acrolein co-treated with methacrylaldehyde co-treated with Ozone] results in increased expression of RPAP1 mRNA (PMID 32845096)
- [Air Pollutants results in increased abundance of [Acrolein co-treated with methacrylaldehyde co-treated with alpha-pinene co-treated with Ozone]] which affects the expression of RPAP1 mRNA (PMID 32699268)
- [Volatile Organic Compounds co-treated with Ozone] affects the expression of RPAP1 mRNA (PMID 32699268)
- [Acrolein co-treated with methacrylaldehyde co-treated with Ozone] results in increased expression of RPE mRNA (PMID 32845096)
- [Air Pollutants results in increased abundance of Ozone] which affects the expression of RPF1 mRNA (PMID 35430440)
- [Air Pollutants results in increased abundance of Ozone] which affects the expression of RPGR mRNA (PMID 35430440)
- [Air Pollutants results in increased abundance of Ozone] which affects the expression of RPGRIP1 mRNA (PMID 35430440)
